Model of the signaling pathway regulating ICAP-1A function in the dynamics of B1 integrin-mediated FAs
Calcium and Calmodulin-dependent Serine/Threonine Protein Kinase Type II (CaMKII)-mediated Intramolecular Opening of Integrin Cytoplasmic Domain-associated Protein-1 (ICAP-1α) Negatively Regulates β1 Integrins. Angélique Millon-Frémillon, et al. J Biol Chem. 2013 Jul 12;288(28):20248-20260. PMC3711292, F7

Model of the signaling pathway regulating ICAP-1α function in the dynamics of β1 integrin-mediated FAs. a, schematic representation of ICAP-1. b, ICAP-1 phosphorylation controls β1 integrin activation. In the cytoplasm, ICAP-1α adopts a bent conformation in which the β1 integrin binding site (IBS) is masked by an intramolecular interaction between the N- and the C-terminal moieties. Phosphorylation of threonine 38 by CaMKIIα disrupts this association, releases the PTB domain, and promotes ICAP-1α association with the β1A cytoplasmic tail. ICAP-1α maintains low affinity of β1 integrin to slow down FA assembly and turnover. Illustrated proteins are not to scale.
